Reaction: 5-(methylsulfanyl)-alpha-D-ribose 1-phosphate + H(+) + ADP = ATP + 5-(methylsulfanyl)-D-ribose
Mass and charge balanced.
Compounds:
- 5-(methylsulfanyl)-alpha-D-ribose 1-phosphate (MNXM1363840; chebi:58533), C6H11O7PS, charge -2, SMILES CSC[C@H]1O[C@H](OP(=O)([O-])[O-])[C@H](O)[C@@H]1O
- H(+) (MNXM1; mnx:PROTON), H, charge 1, SMILES [H+]
- ADP (MNXM40333; chebi:456216), C10H12N5O10P2, charge -3, SMILES NC1=NC=NC2=C1N=CN2[C@@H]1O[C@H](COP(=O)([O-])OP(=O)([O-])[O-])[C@@H](O)[C@H]1O
- ATP (MNXM3; chebi:30616), C10H12N5O13P3, charge -4, SMILES NC1=NC=NC2=C1N=CN2[C@@H]1O[C@H](COP(=O)([O-])OP(=O)([O-])OP(=O)([O-])[O-])[C@@H](O)[C@H]1O
- 5-(methylsulfanyl)-D-ribose (MNXM729972; chebi:78440), C6H12O4S, charge 0, SMILES CSC[C@H]1OC(O)[C@H](O)[C@@H]1O

The same reaction in each source database:
- BiGG: ADP C10H12N5O10P2 + H+ + 5-Methylthio-5-deoxy-D-ribose 1-phosphate = 5-Methylthio-D-ribose + ATP C10H12N5O13P3
- KEGG: ATP + 5-Methylthio-D-ribose <=> ADP + S-Methyl-5-thio-D-ribose 1-phosphate
- MetaCyc: ATP + 5-(methylsulfanyl)-D-ribose => H+ + ADP + S-methyl-5-thio-alpha-D-ribose 1-phosphate
- Rhea: 5-(methylsulfanyl)-D-ribose + ATP = 5-(methylsulfanyl)-alpha-D-ribose 1-phosphate + ADP + H(+)
- ModelSEED: ATP + 5-Methylthio-D-ribose = ADP + H+ + methylthioribose-1-phosphate
- VMH: ATP + 5-Methylthio-D-ribose => h + ADP + 5-Methylthio-5-deoxy-D-ribose 1-phosphate

Names: 5-methylthioribose kinase; ATP:S5-methyl-5-thio-D-ribose 1-phosphotransferase; 5-methylthioribose kinase (phosphorylating); 5-methylthioribosekinase; ATP:S-methyl-5-thio-D-ribose 1-phosphotransferase; MTRK; R04143; S-methyl-5-thioribose kinase; methylthioribose kinase
EC numbers: 2.7.1.100 (S-methyl-5-thioribose kinase)
Source identifiers: BiGG MTRK, KEGG R04143, MetaCyc 5-METHYLTHIORIBOSE-KINASE-RXN, Rhea 22312, ModelSEED rxn02894, VMH MTRK
MetaNetX MNXR191997
